Poxvirus-OPG176 inhibition of hostTLR4 signaling (Human-Poxvirus)
Organism: Homo sapiens, Vaccinia virus WR
Type: Gene Ontology causal activity model
Gene products: MYD88, OPG176, TIRAP, TLR4

Activities:
1. protein sequestering activity, enabled by OPG176 [PMID 22593572]
   input: TIRAP [PMID 22593572]
   occurs in: extrinsic component of cytoplasmic side of plasma membrane [PMID 22593572]
   part of: symbiont-mediated suppression of host toll-like receptor signaling pathway [PMID 22593572]
   directly negatively regulates (-) step 3 (TIRAP molecular adaptor activity) [PMID 22593572]
2. signaling receptor activity, enabled by TLR4 [PMID 15618008]
   occurs in: plasma membrane [PMID 12055629]
   part of: toll-like receptor 4 signaling pathway [PMID 15618008]
   small-molecule activator (+): lipopolysaccharide (located in extracellular region)
   directly positively regulates (+) step 3 (TIRAP molecular adaptor activity) [PMID 15618008]
3. molecular adaptor activity, enabled by TIRAP [PMID 16751103]
   input: MYD88 [PMID 16751103]
   occurs in: extrinsic component of cytoplasmic side of plasma membrane [PMID 16751103]
   part of: toll-like receptor 4 signaling pathway [PMID 16751103]
   directly positively regulates (+) step 4 (MYD88 molecular adaptor activity) [PMID 16751103]
4. molecular adaptor activity, enabled by MYD88 [PMID 16751103]
   occurs in: extrinsic component of cytoplasmic side of plasma membrane [PMID 16751103]
   part of: toll-like receptor 4 signaling pathway [PMID 16751103]
Other statements:
- extracellular region